# AR (androgen receptor) (part 2 of 2)

Organism: Homo sapiens
Source: HTRIdb
Content: experimentally verified transcription factor binding to human genes, grouped by technique and paper

Chromatin Immunoprecipitation coupled with microarray, PMID 20610535, continued:
SKP1, PARD3B, CAB39L, SNORD5, DMC1, SPDYE1, PIAS1, MLLT1, CEP250, STK40, RGMB, RAB23, PAMR1, GINS4, SELENOW, FAM218A, OGT, ZFP91-CNTF, NIPAL3, SLC47A1, CD2AP, SPIDR, PPIL4, MTUS2, DTNA,
BCL2L10, KLHL30, TOM1L1, MYH13, TRAJ29, SMYD4, NINJ2, MRPS27, DERA, LAD1, PIM1, MYO5B, RGPD8, MSH5, IGLJ2, IMPA2, RABL2B, ATPAF2, PHF3, RPL36P14, HYPK, CA5B, MCM8, NES, SLC38A11,
SPOCK1, B3GALT2, TMSB4X, C11orf24, PHLPP1, ITGB5, TAOK2, CSK, FBXO7, TRBV5-4, RYR3, LOC284009, RBMS2, ATOX1, LINC00656, DLGAP2, PPIL3, NFIA, TNIK, MYCL, ZFAND5, SNX1, NDST3, KAZN, KCNJ2,
SCN2A, MYC, ZNF106, RNF216, PKD1L3, AREL1, COL5A1, MCCC2, PPP4R1, OTUD7B, TBC1D16, ROS1, STYXL2, CFAP97, MCHR2, C6orf89, FGF14, VAV2, MIRLET7G, CRYL1, SERPINB9P1, ABTB3, TIRAP, AHNAK, BACE1,
TIMP3, THAP6, MARCHF4, CD163, DHRS4L2, RPL23AP82, RNGTT, MCHR2-AS1, ROBO4, DTD1, MAP3K6, RNU5E-1, BAG3, SYN2, UBASH3B, KLF7, STX17, SRP54, B4GALT3, TMA7, RPL9P25, NIBAN1, MAMSTR, KLF12, SBNO2,
PCDHGA10, NFKBIA, SLC16A2, POMZP3, SAXO1, EYA2, TAF1B, LDHAP3, FAM131A, CIITA, CDKN2C, CCN5, DCAF12, PRKAG2, CRADD, OTUD7A, SIRT4, APP, RBM43, ELF2, ARHGAP27P1, DOP1B, GRIP1, SEC22B, EDEM2,
ESYT3, FOSL2, PAPLN, UBXN2B, FAM169BP, CDC42BPA, GRIA1, CNPY2, MXD1, POLR2J2, CDH20, P4HA2, TKT, LTAP1, PON2, ATP6V0B, TPM3, TNIP3, TTC8, GPR156, RBKS, ARMCX5, TGFB2, BRD4, TXNDC12,
IL17RD, PSG7, ZBTB16, ZFP36, F13A1, MFSD6, CGB5, PARP1, SHISA4, DNAH14, GPC4, BMPR1B, MIR188, SDR9C7, SAFB, NAPA, SERP1, PARP8, SLC25A2, SMIM3, CEP85, RPS27L, ASB13, TKTL1, SMG1P1,
DDX47, PLEKHB2, ZNF674-AS1, PPARA, MUC20, STK38L, MTOR, RCN1, TLE3, GBF1, PCDHGA9, PRRX2, GNE, MIR7-1, PSMA1, CLDN18, LRP8, CCDC186, ASH1L, PSG10P, IL24, NRAD1, CEBPD, TFE3, PBRM1,
CCDC159, FOXRED1, ARFGEF3, ERP44, MAP4K5, SAMD13, UBA2, SBDS, EFHC1, PHF20L1, CDH26, VCPIP1, STK39, CAPZB, COL25A1, FAM171B, MNX1-AS1, GLB1L2, C19orf33, SPRED2, AASS, RAPGEF1, PTPN21, ZNF407, ZDHHC14,
HPCAL1, RTN4IP1, FAM91A1, CAMSAP2, SNORD114-8, CASP8AP2, KIAA0753, EFHB, SLAIN2, BCKDHB, MYOZ2, MTHFD2L, HOXB3, OSMR, MARCHF10, LIMCH1, STRN, FRMPD4, FILIP1, CYB5A, ALOX15B, KPNA1, SHLD2, CBX5, SPATA4,
CERS6, FAM114A2, NR6A1, HTT, SF3B6, ATP2B1-AS1, LDHAL6B, S100A13, PDCD4, TBC1D2, KCNN4, PLIN3, TRBV12-3, CREB1, C19orf47, KCNA7, LINS1, CDCA4, TRRAP, DNAJC1, ELN, RNF149, DTYMK, PGRMC2, UBE2R2,
CRYBB1, M1AP, BACH2, SNORD11B, BEND3, FBXO30, PECAM1, BMP1, NDUFV2, P3H2, NCBP3, BTG1, LINC02902, SKIL, PLS3, FNBP1L, PPP1R12B, LOC728989, SNPH, CTBP2, ARHGAP12, YPEL2, ARHGAP10, PEF1, DDX31,
ZBTB37, INTS14, MAP3K7CL, PINX1, ZNF546, ATP10A, PSG6, SMCO1, SBK2, LINC00545, ZMAT3, 646865, CASK, LINC03040, CALHM5, AGBL4, NUS1P1, RFX7, CRACDL, EAPP, 389300, 257103, CNOT9, CXCL1, DGKI,
MTRR, LRRC8D, RTRAF, BCL2, GLT8D2, PHKA1, IP6K2, TCAF2, MRPS18B, MLKL, HMOX2, HPCAL4, SNORA32, RPL15, MIR181A2, PHF6, GNPAT, PRKCA, MYO15A, HNRNPU, KIAA2012, CDKN2AIP, LRBA, DAB2IP, UPK3B,
BCL2L13, CRISPLD2, DELEC1, IL12B, NMNAT2, RNF145, STAMBP, SNORD11, ERCC6L2, SFI1, PHLDB2, PF4, FBXO17, PARD3, DDC, PLOD1, CFLAR, LMOD1, OR4F6, PNMA8B, RABEPK, TTC28, CCDC8, VSNL1, NOL7,
TDO2, GOLGA8A, VPS45, C2orf68, CTHRC1, LINC00639, TLCD4, HINT3, SF3A3, SHTN1, RPF2P1, TMEM45B, BMS1P9, SLC40A1, AXL, NEK6, GSTCD, TAX1BP1, ZC3H14, KNTC1, CORO1C, PUS1, NEDD4L, STARD8, CTPS2,
PLEKHH2, TMEM250, CCDC54, UCK2, HADH, MAP3K14, CDC25B, C1orf56, CHI3L2, MIR217, KIF3B, DPP10-AS1, CREB3, CAPN3, CDK19, FHIT, MIR30C2, MIDEAS, RUVBL2, LIMS1, AGPS, FBXO42, CCDC88A, GRPR, ZNF691,
GLTP, MAP1A, SLC31A2, SERINC5, DIXDC1, TRU-TCA1-1, RBMS3, ATG3, SNORD12, ADRA2A, PRELID3B, ASCC2, PPBPP2, MUSK, TRAPPC8, PLGLB1, SFTA2, SLC20A1, TSEN2, ST8SIA2, LINGO3, STON2, TM4SF20, EIF2D, PIK3CD,
SDCBP2, MTAP, SLC39A5, MCF2L2, KIF3C, CXCL6, MCMBP, CDK13, IL22RA2, SLC8A1, SSR4P1, MRPL14, CYB5R3, RNU4-1, FPR2, PTPRF, ATR, GCLM, TBX19, MIGA1, USP12, CLIP1, IL13RA1, STX6, NUAK1,
NID1, SLC26A4-AS1, NDUFA5, BNC1, SYMPK, MNT, SNORD4B, BROX, TBC1D14, MIER1, COX20, MYB, PDE4D, CAB39, LOC646870, ST7L, MED20, MALL, HACD3, TRAJ25, HDDC2, KIF14, COL9A1, THY1, MYO5A,
ADH5, DOCK4, RCOR1, ATP1A4, C6orf47, SLC35A5, BBS10, SH2D3A, SEMA3C, NAPG, SRPK2, SPAAR, UBAC2, PLAU, KMT2C, GIGYF2, SPAG16, CTNNA3, F5, HIF3A, SLC26A9, HCN2, MKNK2, YY1AP1, NNAT,
PYGO1, KIAA1755, RIGI, AAK1, SLC38A4, NAPEPLD, ARHGAP11B, PLEKHA1, LINC00705, LCT, DNAJC19, UHRF1, ANXA7, TNFRSF1A, ALMS1, JADE1, IL20RB, CCDC91, EIF3J, ANXA13, SEPTIN7P14, QTMAN, DNAJC6, SNORD114-30, CCDC6,
LPIN1, ARHGAP17, SNORD114-27, INTS12, SRBD1, USP54, MAP1LC3B2, EYA3, PAXX, GULP1, JCAD, DOK7, COL10A1, INSC, EFEMP2, TMEM169, TEX2, TPM2, TNFSF15, TBC1D1, TAP2, LAMC2, DDAH2, KDM4B, THSD1,
ITPRID2, SETD2, TRAJ17, H4C14, NFATC2, NTAN1, CHST11, UBE4B, PRR16, EDC3, SPAG11B, RBM8A, MSH2-OT1, SHLD1, INSYN2A, KATNAL2, IRF2BP2, ANKRD50, TEC, WSB2, DNTTIP1, RAMP1, ZRANB1, ANO4, RNF11,
HOATZ, DNAJB12, MFSD1, SLC9A9, DUSP3, TMEM245, COX5B, AKT2, AVEN, FREM1, PTGIS, DST, PTGES, CADPS, TRR-ACG1-2, MLH3, HK1, MAP2K2, LRRC8A, DAB2, BRINP3, MAD1L1, FAM13A-AS1, ANKRD40, SORBS1,
SLC44A3, GSDME, YWHAG, H2AZ1, DENND4A, TG, VAMP2, CUTC, MAPRE1, CAPG, HECTD1, SRPX, BTC, SGMS2, RHOBTB3, HIF1A, UTY, WDR64, PTPRM, CHN1, MOB3A, LIMD1-AS1, CLNK, LYPLA2, BICRAL,
GNAL, H3C14, GRB14, PIGV, LMCD1, DNAJB5, IZUMO4, SPRY1, SCN7A, RTBDN, KCNJ5, CDK15, COL4A2, LGI4, HMGN2P25, LOC285804, FLVCR2, MGA, ZNF536, NOD2, PLEKHM3, ATP6V0D1, RBM48, IGLC1, CTIF,
UQCR10, ANAPC4, SH2B3, EXOSC7, ENTHD1, KCMF1, PHF10, TMT1A, PTPA, PCDHGA12, NOL10, RGPD1, CD200R1L, MIR17, ZRANB2, MFGE8, GLIS3-AS1, LINC00472, SAMD4B, CFAP251, XG, DGLUCY, NHLRC2, SNORA71A, CWC22,
ITPR1, EFCAB12, SEC14L1, PPA2, MRPL33, CDC42P6, LMNTD1, AP1M1, SPAG9, NDUFC1, RPS16P1, GORAB, LYG1, ZNF750, CEP350, RTL3, DIP2B, SIRT5, CCN2, JRK, SNX29, CSGALNACT2, KNSTRN, PRIMPOL, FAM86JP,
MARCHF7, RBMS1, ABCC1, PRDM5, VAPA, UBA5, FBXO48, LCA5, ZNF367, FBXW4, MRPL32, PDZRN4, SCTR, KLHL6, FNDC3A, WASF3, PGRMC1, GOPC, RHOH, INPP1, SCNN1A, NUFIP1, CRNKL1, VRK2, CTRC,
ANKRD60, GLRX2, JAG1, 729164, ETV1, LRRFIP1, VPS13C, MECOM, GNG5, LINC00938, CCNI, MIR4435-2HG, KIF16B, SNIP1, FAM131C, LIMA1, TPD52L1, TRAPPC9, ASB1, FRMD5, ANAPC16, SEC14L2, RBM22P1, C4orf46, GADD45A,
DAP3, PRR12, BBX, COL13A1, LIFR, KMO, TOMM34, CCN6, ZDHHC21, ZNF556, B3GNT2, WDR46, GOLGA6L9, POFUT1, IGLJ3, RPRD2, ENPEP, COL14A1, RBFOX1, RUFY3, GCLC, TP53INP1, MEF2A, GALK2, SYNE2,
FMN1, DHRS9, COX18, MSN, EPB41L2, SINHCAF, ZFAND6, PPP1R18, LRCH3, PRICKLE1, POC1A, CAVIN2, TNFSF8, BCAS3, NTHL1, ESRRG, ATP5MG, EIF3J-DT, FILIP1L, COQ8B, ENSA, PCDHGB5, GNAQ, SMPDL3B, EIF4G2,
PTMAP12, KRTAP1-4, SNORA33, PAPSS1, YBX1, KCTD20, BRD10, PCDH9, RMI1, LAMB1, EIF2B3, ZBTB38, IGF2BP3, NOG, DUS4L, FN1, HSD17B2, INKA2, PLCXD2, CNTNAP2, RNF135, PBX1, EXT2, SEPTIN11, ADCY10,
CDKN2B-AS1, APCDD1L-DT, SLC49A4, RNF7, 7870, RASSF6, DGKB, PTK2B, ELOVL5, SLC2A1, FAM86DP, IFT54, PCYOX1, NEGR1, PITPNM2, PLG, FAM43A, SNORA80A, ILRUN, DSEL, TPD52, STEAP4, ARHGAP15, S100A1, LOXL2,
ZNF202, ING1, MPZL1, TRBV16, RBMX, HIP1, LINC01915, MARCHF2, SCARB2, CPQ, STAB2, ATF7, METTL21A, SMIM14, SIPA1L3, DHX30, R3HCC1, NPLOC4, MORC3, ARHGAP6, ELOVL1, PAK2, ZFAND3, PKM, SLC25A12,
NR1D1, HLCS, MRPS11, IGF2BP2-AS1, FAM25C, MXRA8, KLF17, OXSR1, NMT2, SNORD44, NCKAP5, GPHRA, GRM1, ITPRIP, NFE2L3, C9orf57, C14orf132, GLB1L3, RGS6, TXNRD2, EML6, GRK3, ZNF774, RBM7, UBE2E2,
SKOR2, WDR12, SMARCC1, CGB8, KRT12, ZFP91, CD63, IQGAP1, BRCC3, SLC39A9, NT5DC1, SHROOM3, TIPARP, HIVEP1, SLC25A10, MAPK8, SACK1A, OACYLP, REPS2, LRRC20, LINC01711, TRBV19, MGMT, EPOR, PRP4K,
TRIP10, GOLGA8Q, PPP1R21, NBPF15, RNPEPL1, PMAIP1, GYS2, GNG7, GFAP, PTPN22, PDE8A, SNORD114-21, BAIAP2, FHIP2A, DCSTAMP, FAM13B, GTF2H5, CREB3L2, WDR1, PNPO, SHC4, KAT2B, JAM3, TRAM1, ZSWIM4,
LSS, PCDHGC3, ARL3, ADGB, DRC4, CPA3, MRPL45P2, METTL8, PLSCR1, ACTL8, CFAP141, FGGY, CCN1, TSC22D3, HPS4, SNX14, CAMK1D, BBIP1, PDE4B, LPAR3, AFP, CCDC162P, FANK1, SYNJ2BP, CAST,
MANBAL, POU2F3-AS1, SIX2, TTC21B, TACC2, SNTN, RSL24D1P11, TRPM3, KIF1B, CTSO, SH3RF3, MYPN, TRAPPC10, ABCD2, RIPPLY2, LINC01554, CCRL2, LPAR1, MYO1E, PEAK3, RNF24, CD96, CTNNAL1, ABHD12, NPHP3-AS1,
EXOC6, SNORD114-11, SART3, ARHGEF12, SNORD114-24, TAOK3, MINDY3, RCOR3, CEBPG, EIF3F, ZYG11B, ELK3, NCKIPSD, EFCAB11, TJAP1, UPP1, RMDN2, CTXN3, MIR125B2, TFDP2, NEDD9, WWC3, IL17D, CENPP, ZNF365,
FTSJ1, ABCG2, FZD7, CNNM4, SELENOS, SERPINE1, TNS1, FOXK2, SFRP5, YWHAE, S100A10, ITPR2, SND1, MIR100, THBS1, STRN3, TRAJ16, PLEKHG6, PEBP4, YWHAH-AS1, OXCT1, PNRC1, ZNF787, MAS1, PSMD3,
CUL3, IRX5, FRY, MIR503HG, GRHL1, CTTNBP2NL, SLC4A3, TSHZ1, DOCK6, ALG1L1P, COLEC12, FERMT3, HOXB7, PSMD8, CCNYL1, KCNH1, PLEKHA5, HSFY1, HOXC8, C17orf58, EFNA5, PDCD6IP, DHRS7B, UBE3D, CDK14,
SNX19, TLE4, 643675, MAN2A1, BDNF-AS, SP100, LY75, MACROD2, BABAM2, CRYGN, PRDX3, KRTAP2-1, FAM174A, ADAMTSL4-AS1, PER1, COL8A1, SH2D6, ATXN7, SLC2A12, FOXO3, POLRMT, STS, TES, FKBP5, FRMD4A,
MPP4, DTX2P1-UPK3BP1-PMS2P11, RPL37A, ACOX3, CGNL1, NR1I2, GIPC2, MIR16-2, NCALD, ALG1, GNAS, FUCA1, CREBBP, DUSP5, NEK11, ID2, PEG10, RGPD6, WASHC2A, LINC01776, SMAP2, SLC27A2, MIR30A, ADAMTSL3, CHST7,
NRN1, NSMCE1, RANBP2, ABCC5, MAEA, UBE3A, SCO1, GTF2F2, FHL2, FGF1, LRWD1, SYNM, CBY1, TEX9, FAM227B, ATP1B1, ZFYVE27, CABCOCO1, ECI2, RPL29P30, SNAP23, SNX32, CCNH, IBSP, ACVRL1,
DCTN4, CPA6, NUDCD2, TPMT, CHD5, ANGPTL3, SRGAP1, SETD1B, C3orf49, GMDS, CLDN15, ATP8B4, ARHGAP35, LHFPL2, NAA20, TRERF1, RBSN, GPX1, PCDHGB4, SNORD114-26, EPHA5, SLC16A3, USP9X, C3orf38, AHR,
SESTD1, SNORD17, PDHX, KCNH7, IFT122, MCEE, SSU72, STAG2, TNC, SMIM21, PCDH7, RPS2P8, ULK4, MYL4, PRRG1, SLC67A1, AFG1L, NME7, TAFA3, HJV, COLGALT2, TIGIT, MED27, CD99L2, KYNU,
LRRC39, WDR26, PLVAP, C10orf55, APOOL, CD109, MXI1, B3GALT4, DNAJB1, CCDC121, MIEF1, GALNT6, LONRF1, SERTAD1, LHFPL6, BLZF1, BIRC3, PKIA, ATL3, VIT, PRIM2, LRRC1, IPO13, PIGT, CYP39A1,
PSMA2, EIF2B2, CA12, TMEM158, CELF2, VDAC1, SKAP2, NRP2, SPDL1, CNN3, SLC45A1, ALG2, LAPTM4A, DNAJC3, H3-3A, LINC02873, WDFY1, SLC9A4, LINC02872, HRCT1, RIOK2, CDK5RAP1, ADGRG2, PPHLN1, NMI,
AKT3, H2AC11, CPA4, GPATCH11, MYH9, VAMP5, E2F7, BAZ2B-AS1, AKAP13, TRBV13, STK4, OSTC, PWWP2A, SMPDL3A, SNAP47, MSC, GUCY2C, OR2C1, VCF1, CHRND, ACSM5, SNORD74, SNORD114-29, GABBR2, ASS1,
ESRP2, SH3PXD2A, GNLY, CDH16, PADI4, CRYZ, TLR5, STOML1, STPG1, ASXL1, SACM1L, XPNPEP1, GATB, PRPS1, LINC01235, TTLL7, SLC13A4, RSBN1, LMO4, CNTF, ADAMTS15, KIRREL1, PLCG2, DGKG, GGCX,
LARS2, BCL3, STYK1, TMEM131L, CHMP1B, SKAP1, SLC9A5, CCDC92, ZC3H15, ZNF385A, LINC00922, PSMD12, TRBV10-3, ZNF609, COMMD8, EMC1, POLDIP3, GAS8-AS1, HRH1, JMJD1C, SYT11, IGFL4, CLASP1, TCEA3, SPEG,
HS2ST1, ITPKB, CUBN, HTATIP2, ZBTB4, NR1D2, TNFAIP6, CLSTN2, DIO2, TMEM14EP, H4C15, DTNB, SGPP2, GAS1, ARHGAP24, ZNF217, VASH2, PTPN14, CYFIP2, SNORA71C, LNPK, SNORD13, DDX10, STT3B, LCOR,
MIR583, ADRA1D, ABR, HS3ST3B1, PLAC8, URB2, PDXK, ACTR3, SNORA71B, TJP2, FLRT2, ENTREP1, INO80, LMOD3, RPS6KA6, XPA, SKIC8, SNORD114-23, ZBTB21, EPSTI1, TBL1XR1, MIR214, RERE, GALNT3, MYBPC1,
ZCRB1, AGL, USO1, ZNF521, RBM6, IGLC3, SLC38A9, SP6, ERC1, ZC3H11A, MYF6, LINC01011, AK3, MBNL3, MIR658, FABP12, GJC1, SNORD83A, GSAP, POC1B, CLASP2, GSDMA, RPF1, VTA1, LINC01600,
IQGAP3, P2RY13, RUVBL1, SYS1, ATP6V1A, SMG1, STX11, PRICKLE2, GARIN2, LINC00205, APOL6, ZC2HC1C, CEP70, LINC02939, PAX8-AS1, ROBO1, GBA1, ZEB2, TBP, DISC1, GAP43, PTPRJ, RAPGEF4, MIR30E, GXYLT2,
MRPL15, TFEB, LACTB, KRT18P13, SLC39A14, USP31, ASRGL1, CENPC, ZNF541, CALCOCO2, SELENOI, DUSP28, TMCC1, GALNT2, RAF1, EPAS1, DAG1, PCDHGB2, OSBPL9, GPHRB, SLC5A6, SPEF2, ANXA2R-AS1, PREPL, PPP2R3A,
BMP6, ALKBH3, CDCA2, IGLVVI-22-1, FHL3, HSD17B12, NLGN1, NUDT3, NTRK3, CASP3, EIF4EBP2, VPS54, GSR, SLC35G6, ZNF41, PRDM16, NXT1, HHAT, VPS52, GCC2, SAP30, TMEM165, IRAG2, LINC03033, TAF6,
SPATA17, AHDC1, SUV39H1, RWDD2A, F9, MRPL46, ETAA1, RPL31, MEIS1-AS3, KLHL26, 642441, MTCP1, VWCE, PATJ, SNN, SERPINB6, NPAS3, 643659, FHIP1A, RBX1, HERC4, PTTG2, LRCH1, PML, RHD,
CLK4, SPCS3, PHF2, SMG6, PDXP, PRDM1, TEK, RGS17, CLVS1, MYOT, RRBP1, MEDAG, WASL, USP10, GEMIN5, INPP4B, PER2, SNTB1, KLHL29, C11orf97, ARHGEF3, MYOF, TRMT11, FOXN2, PKD2,
CLIC6, HIPK1, ELP4, CBLB, HDAC3, ANXA2R, IER2, SH3RF2, AFAP1L2, RPS19BP1, STK10, TPST2, FBLN7, APLNR, TAS2R40, CD302, KLRK1, CABLES1, IFT80, MIRLET7C, HOXB1, NET1, LSM14A, ADCYAP1R1, IL4,
FYN, USP45, USP6NL, PROX2, USP40, TMCO1, RAB22A, TOGARAM2, PMP22, MLLT3, APBB2, TRAJ23, DAAM1, DDX59, VANGL1, NCOA3, MYH8, TRAK1, ZNG1B, TBC1D8, RYBP, LINC00114, PLXDC2, ENPP5, PITPNB,
GSTA4, MIR205HG, PTER, IGSF9, UBTFL3, TMA16, PTGDR, SPRED1, TM4SF19, PYGB, TTC13, CTSK, PCDHGA2, NIBAN2, PRR5L, GNA13, TLN2-AS2, PLEKHA6, SLIT2, TAF5L, H2AC17, LINC01101, AZI2, ACSL1, GLRA1,
EBF3, FGF11, ARRDC2, MIR206, DPP4, ZBTB1, CXCR6, MBNL2, ATP6V1G3, GSTO2, ZNG1E, TRIM41, CATSPERT, RSPRY1, STIM1, ANKRD13C, ADGRV1, RAB40B, GBP5, SRSF3, BOLA2, SPIN1, SCN5A, ELAVL2, LMO7,
H3C2, TGFBI, CTDSP1, TET1, CMSS1, ARHGAP23, MYL12A, KCTD19, SLC5A3, DRC8, SLC14A2, ANGPTL4, FAM168A, NUDT5, OPCML, AUH, C4BPA, ASAP2, EYA1, AGO2, CAV1, RPGR, BYSL, MMP28, CCR7,
DIAPH1, TAF1D, COL4A4, POLR1A, IGDCC4, TGFBR3, SGMS1, SPRYD3, U2SURP, ANXA1, SOBP, TYW3, PLXNA2, MIR570HG, AMACR, DHRS3, HACE1, TNS4, SP140, EHF, SRM, AKAP12, PRORP, MAP3K5, TMSB10,
KBTBD11, HBEGF, NFATC1, STEAP3, UNC13B, HGS, DIDO1, CADM1, EIF3CL, FCN2, USP2, FGD6, ZNF622, FSAF1, MYEOV, CARINH, RFTN2, PEX11B, ENO4, TLN2, SLC7A11, SLC24A5, PAQR8, PLSCR2, LY6G5B,
RN7SK, LAPTM5, TCTN1, CSRP1, SNORD114-28, STC2, LMF1, RAD54L2, HTRA3, NT5C2, MVB12B, CCDC178, PRDM4, EIF5B, ANXA5, DSP, CEP41, TMEM45A, CUX1, SDHB, SEC61B, ZZZ3, UBE2E3, ZNHIT6, MRPS24,
FGFR1, PDE4DIPP5, BCL10, SSH2, SSBP3, PKNOX2, TCTA, PTPRK, CD59, GPR155, GNPNAT1, ARK2N, KCTD16, SMC4, ASCC3, FAT4, CAP1, KRT5, KIDINS220, KANK1, MTNAP1, FADS2, ULBP1, SF3B3, SP3,
PSMD6, MIR99AHG, MCL1, GOLGA4, CACNA1A, LAMB3, 729040, MIR424, CST3, LARGE1, AP3D1, PDE7B, MFAP3L, SNX4, PARP12, ARID5B, SEPTIN4, RCAN1, SH3RF1, H2BC17, MOGAT1, GPX4, SPC24, PPP1R7, ANKDD1B,
NOTCH3, KCND2, TRMT5, TMTC1, SHC1, ABCC12, FN3KRP, ITGA1, ANP32B, MIR625, DEPDC5, FEM1B, MMS22L, PDE6A, COL1A2, UAP1, LTBP1, CLDN5, SPOCD1, ZCCHC3, XAF1, DNAH3, HNRNPD, FCHSD1, ARMC12,
TANK, ZMYND11, KLHL41, PGD, PGM2, MITF, GRAP2, NDUFS3, RALY, UBL3, RDH5, NIPSNAP3A, HTR5A, SNORD114-14, ZFAS1, ADARB1, DOCK5, BMERB1, MIR532, VRK3, TMED10, FAM86C1P, AGXT2, SOX12, ANAPC13,
RPL32P36, SLC24A1, PPP3R1, PTPRR, TIPE1, TPST1, ZC3H3, BBS5, NEK10, PGM3, RBM47, GREB1L, MPV17L, LOC440895, NKAIN2, CACNA1C, FTH1, FXYD3, FIP1L1, A4GNT, NKAIN3, ALDH1A1, UBA3, ABHD17AP3, HSPB2,
PANK2, PTGER2, CEBPA-DT, C1S, ABLIM1, PPARG, SMYD3, RARRES2, GAD1, FHL1, DSTN, FAM228B, TRPC4, SLC35G2, EPS15L1, GPR39, H2BC8, STC1, NFASC, PDSS2, MIR101-2, DYNC1I1, SAG, SCUBE2, ASB7,
MT1XP1, GALNT17, TRAJ30, REC114, VPS13D, CKS2, WIPF1, SERTAD4, PRKCI, LHB, IGF2BP1, HMMR, KHDRBS1, FNDC3B, CDC45, EHD1, PAQR5, NFXL1, FRMPD1, RGPD4, SPATA12, SRGAP2B, PREP, CCDC93, POLD3,
ATP2B4, TMCO2, PKN2, ADAM10, USP48, IRAK1BP1, LONP2, BDH2, ADPRHL1, KCND3, STK17A, THAP4, MYO16, FKBP14, ZNF860, FIGNL2, IFFO2, FRMD6-AS1, C2CD3, CRACD, HFE, DDHD1, BIRC6, POLR2E, SUPT3H,
CLDN2, TYW1, 727869, ZHX3, TBC1D7, ZP2, CDC42, TEX12, EVC, CPEB3, HTRA4, NSMCE2, RNF128, TTC12, GMPPA, PNISR, DGAT2L6, MIRLET7B, MATN2, TTPAL, RALA, ANP32A-IT1, ATAD2B, SH3D19, PPA1,
NINJ2-AS1, SLC41A2, HOMER2, ASPM, PPP3CA-DT, DNAJB6, GAB3, DEFB1, PRKACB, ANKRD2, MED15, ZNRF2, CSRNP3, NFIX, HPSE2, GSTO1, LMNA, TMEM50A, CXCL3, MYO5C, DNPEP, TOMM22, COG3, VARS2, NCOR1,
SETD7, SIRPB2, CD58, PLEKHG2, EP400, CD34, BICD1, TBX1, GLUD1, EML5, ZYG11A, MIOS, CNN3-DT, SHISAL2A, ANO6, TMC3, CDIN1, SMUG1, PPM1B, EEF1A1, GAS6, RBFOX2, IGSF10, PPIL6, ALK,
ARID1A, DPY19L3, HAUS4, HERPUD2, FAP, WTAP, SCOC, TINAGL1, COL27A1, SECISBP2, CEL, DDX3X, 729574, ELFN2, IWS1, CDPF1, DISP2, MRPS35, CTSW, DCST2, DBNDD2, ANO10, CHL1, CCDC175, AKIRIN2,
DGUOK, MYH11, FGR, RABGAP1, MEX3C, RFX1, STARD5, ADORA1, CYP27A1, PRRC2B, CD99, CLEC16A, PCNX4, TRMT1L, TGFBR2, P4HA3, SNORA8, CPNE7, DDR2, ZMIZ1, LAYN, KAT6B, AKNA, SWAP70, KYAT1,
CLDN11, OSBPL1A, ZNF654, AREG, SRCAP, GDAP2, IGFBP7, LOC643339, FAT3, FGD4, CCDC171, 728061, LETR1, CFAP91, ELMO1, NRG1, TSPYL2, PI4KA, C12orf75, CGB3, IL1RAP, LINC01625, CNNM3, CDC50A, CDV3,
CTCF, TENT5B, FRMPD3, ETS2-AS1, IQCM, TIPE3, SLC25A25, GRAPL, TRIT1, TARS3, CHD6, MEGF10, USP32, ZNF189, BASP1, WWTR1, TSC2, DNAJB14, KLF6, HTR3A, TRIM16, BPHL, IRF2BPL, DKK3, ZBTB39,
KDM5B, FBXW7, MPP7, EIF4B, ATF2, ADD3, ATAT1, KIF5C, MSRA, TSPAN7, POLR3C, PTGDR2, PGM2L1, LSM1, GLIPR1, UBR4, RGS7, ARHGEF10, KLF13, MIR31, JAZF1, SNX24, GTF2IRD2, CLRN1, LINC00467,
SLC66A3, CSRNP2, SNORD114-18, CLTA, POM121, HYCC1, TGFBR1, SPINK2, RDH16, DOCK11, DTX2, RASGRP3, MAPKAP1, DNMT3A, C1orf210, BATF, SOX30, IRAG1, DCAF11, EGFLAM, SWSAP1, ANP32A, LMNB2, MIR15B, AMMECR1,
PPP1R9A, MANEAL, DPP9, PAFAH2, METRNL, MIRLET7BHG, MAPK14, ZNF512, DLG1, CCDC158, PRSS50, HACD2, MYLK, NOS1AP, NRG3, POLR1G, PNOC, ARL13A, LRRC2, SPATC1L, LOC154449, KLRA1P, SLCO2A1, SPTBN1, ZFHX4,
PDGFRA, TMEM232, HLTF, PRTFDC1, PPM1D, RTKN2, DKK1, SOS1, SOCS4, GPR183, SPMIP2, PPP1R10, C19orf48P, GPR108, ST3GAL3, IGLV3-22, RASIP1, PIK3C2B, CBARP, TENM3, MIRLET7F1, CPEB4, WBP1L, ARL8B, LRRC74B,
SHOC1, GPATCH2, TPD52L2, PPTC7, BLTP3B, EIF3L, CACNG6, EIF4G1, KLF4, SERPINB12, ANKRD36C, BEST1, CLDN20, ANAPC10, CEMIP, COL6A3, TOMM20, RUNX1T1, ZFP36L2, HMGCLL1, LGR5, MIX23, DUSP23, GOLGA8O, PIK3C3,
MAMDC2, SLC4A2, TMEM164, FAM20B, PTCD2, PFDN4, LINC01547, BTN3A2, MAPKBP1, SLC25A20, ZNFX1, TMEM237, FYB2, PEX13, EPHA2, DARS2, NACC2, PKD2L2, TXNDC16, PPP3CB, MBNL1, MIR17HG, AMY2B, MTRF1, MPC1,
GPC3, HAO2, XDH, NAP1L4, ADK, IMP4, MBLAC1, 729770, DNAH5, PPP1R2, RAI14, NUP98, CIB3, PGK1, DISC2, COX16, VAV3, ADGRA3, BAZ2B, FOSB, TMEM270, PLGRKT, BDNF, DLGAP5, VWA2,
PSMD2, EEF1E1, FARP1, PKIB, GAPDHP61, TRBV7-4, SLC4A1AP, PGPEP1L, TRAJ26, FIGN, MTMR1, ACYP1, NSFL1C, UGT2B7, CTNNBL1, CCSER2, LHPP, CENPE, RNF146, GOLGA8J, WDR17, TH, SERPINB11, SESN1, MIR18A,
TRAJ14, ERI3, TP53BP1, THOP1, PTDSS1, NCAPH, GALNT18, FRMD6, SP110, CAP2, GALNT4, WNK1, TIMM22, FAM156A, PALD1, AGTPBP1, DNALI1, DLC1, TRMT6, DCPH1, DUSP14, AHI1, SNAP25, SNORD3B-2, SPARC,
RNF115, F3, TACR1, SGIP1, GRK4, PKD2L1, MACC1, DMRT3, NIPBL, SNORA71D, NSFP1, IL7R, FADS1, MORN5, KCNJ15, ANKRD54, LOC729218, MYL1, VDAC2, COQ4, SRFBP1, RFTN1, RNF103, ARHGEF10L, SLC12A6,
CLIC4, PLOD2, CD93, NIPSNAP3B, MIR619, FLJ32255, VWF, PDLIM5, XIRP1, NDUFA12, AGBL1, MRPL36, SHC3, TCP11, MIR486-1, HCG9, UXS1, CENPF, NTF4, ACYP2, PVT1, ZC3H4, DCUN1D3, ST3GAL5, UBE2Q2,
TRHR, ADGRL3, FABP3, ENPP2, MIR503, RGS12, LMBRD2, RARRES1, IGF1R, PLXND1, FOXD1, COL12A1, AR, TTC39C, SNRPC, GPD1L, VTCN1, ABI3BP, FRMD4B, KRT81, FAM50B, NFYA, RDH14, PHLDA2, YEATS2,
BCL10-AS1, MALAT1, DQX1, VAPB, THOC7, IGF2BP2, SOAT1, MBD2, SPECC1, LINC00315, MIR20A, ATP6V1H, TIFA, SNORD100, SOX11, LINC03069, FBXL2, 100113390, UBXN7, HNRNPLL, DAW1, DOCK10, POLR2B, ST7-AS2, FAM107B,
CCDC192, STX10, PACRG, NTN4, PEX3, ZNF483, URGCP, ZXDB, IL6, BIVM, GRIK2, PALM, KDM4C, TGOLN2, ARLN, ATP6V1G1, SERF2, ELOVL2, NCDN, TPRG1, ARHGEF18, CCDC88C, COA4, MIR21, C1QTNF4,
ARHGAP42, RAB14, SUSD1, ADSS2, MIA3, FRMD8, ENO1, STK35, PPARD, RGMB-AS1, NPIPB3, SNORD47, TWSG1, NRP1, PTCHD4, RIN3, DOCK3, SCARNA27, RTTN, WDR35, VGLL3, MARCKS, CHP1, TMPRSS2, SUSD4,
DENND1A, CAV3, BLM, CRACR2A, R3HDM1, CHD2, XPC, VAMP4, RPL17P39, TAGLN2, GK, NR2C2, TIA1, SUCNR1, ANKFY1, HSCB, GOT1, FOCAD, TOM1L2, CYTH4, MIR199A2, CPA1, BORCS7, ST8SIA1, CYRIB,
CHMP5, RAB30, NT5C1B, CBFA2T2, NR3C2, CDC42EP5, CCDC167, LINC02843, PRUNE2, CAMSAP1, COL28A1, HOXC10, ENDOD1, HHIP, BCL2L1, INSIG2, ACP3, EPG5, MIR137HG, ASAP1, TSSK3, HSPA5, GPHN, TMEM266, ARID1B,
FAM219A, RPL23AP37, SP2, SLC9A1, SLC35B4, NME1, ACACB, QPCT, TMEM219, BMPR2, MED13L, SORBS2, AFG2A, RTP3, KDF1, TRIM16L, PXDN, HNMT, H3C15, ZXDA, UFM1, AIG1, C17orf67, IFNAR1, LGALS8,
TBCE, FMNL2, LOC401191, CPM, YOD1, ADM, SNORD93, 723805, FAF1, PLEKHA2, EMD, SMOC1, CDC73, HSPA12A, AQP11, MIR28, BMPER, CDC16, UBE2G1, FLNB, TRBV6-5, HHLA1, IL12RB2, ABI2, ZG16B,
LSAMP, RFWD3, LAMB4, TMEM259, MYO18B, UPF1, GATA4, TRAJ21, UBTFL6, SERPINE2, SOX4, BZW2, SLC38A2, MYRFL, AMPH, CFDP1, ABL1, SRP14, EYA4, RUNX1, MIR122, ANPEP, CYSTM1, METTL25, IMPG2,
LYRM1, HPGDS, MIR545, MAGI2, MUS81, SLX9, YIF1B, EPM2A, FRS2, SENP2, TET2, TTC19, SMCHD1, SLC12A2, PIP5K1A, ILF3, COMMD2, RBPJ, ANKS1A, EIF5A2, SCN3A, PGM5P4, ROR2, TERC, CGB2,
ZNRF3, FBXO34, FRZB, MRPL1, NEK7, MYL2, MSANTD3, SNORD114-15, RNF175, ARMC2, BBS9, EXOSC9, METTL17, RALBP1, FUBP1, DNTTIP2, HERC2, TMCC3, SNORD114-13, ZMYM4, KLHL25, HAPLN2, FAM107A, FAM163A, PARP6,
LAMP2, ANXA2, GUCA1B, RANBP3L, BMAL2, EIF2AK3, FBXO5, CKS1B, CD44, HEXD, TUBA1C, MIB1, STMP1, CDC20, ADAM23, SERPINB7, ANKRD11, LSM5, NBEA, SNHG5, MAP4K3-DT, MUCL3, IGBP1, TM4SF4, UACA,
EEA1, RNF14, EFNB2, PGA4, MAP1B, TUBB2B, KDM2A, 727808, ARF4, SNORA40, PRKN, PGM5, AGFG2, DHRSX, TANC2, OGA, SOCS6, RHOT1, ADAM9, ANKS1B, MTCL3, FRAS1, SETD5, GLG1, NT5DC3,
ANKRD37, USP3, ZPLD1, PCNT, AP4S1, TMEFF1, BMS1P2, EXOSC2, MIPEP, ASPH, SNORD103C, PHF19, FLOT1, IL36R, FLJ13224, GARRE1, RANBP9, KRTAP1-3, IL20RA, LINC02905, ZNF436-AS1, PI15, FGF14-IT1, TRIOBP, CARF,
ITGA10, ANKRD1, SLC29A3, CAPN9, GPR45, SPHK1, ITGA11, LOC646938, CEP128, AGAP3, PHC2, PRSS38, ADORA2B, ANAPC1P2, FAN1, PAG1, SMAD4, CDKN1B, WDR70, IFFO1, CEP112, CCDC85B, SLC1A2, CITED2, TRNP1,
ADAMTS14, MRPL48, RPS6, CEP120, FLNC, BMP2K, CCDC9, INSL5, RASD2, ZNF200, SH2D7, OMD, BPTF, 158295, VSTM1, ARHGEF28, NSD2, FAM171A1, GNA15, CTNND1, RNLS, GEMIN8, RAB3D, CSNK2B, ZNF295-AS1,
ZKSCAN8, NPIPB8, SULT1B1, PPFIBP1, GPR61, GOLPH3, TRAPPC2, SPRY4, SMYD2, TRBV17, ARPP21, UBTD1, GBA2, LEO1, MBOAT2, TLK2, TMEM107, TRIM2, BNIP3L, GOLGA8M, BDKRB2, MYH15, WDFY2, SLIT3, MIR374A,
BTRC, SNORD87, NME9, SFPQ, DNAH10, PGF, C16orf96, MIR331, LBX2, CNOT4, C11orf16, BMPR1A, CDC6, SLC20A2, SERTAD2, ABHD4, AP1S3, ZNF608, SNORA50C, ZNF219, LINGO2, PC, JARID2, CDH23, MIR32,
TAF11, CEP63, VPS72, ORAI2, LRRC17, SURF4, MANBA, SKINT1L, TRIP6, CYYR1, TBKBP1, TSPAN9, TSHZ3, FAM177A1, ANKRD17, NCOA2, FSTL5, JKAMP, MAP1LC3B, PRPH2, SH2D4A, PDZRN3, RTN4RL1, ANTXR1, SBF2,
SSR3, ERRFI1, RAB12, DCN, MRNIP, PIGL, COL23A1, MFN1, CCDC50, PAXBP1, OGFRL1, PTPRB, ZBTB17, GZMK, PSG1, PLD5, CHEK2, MIR607, EIF4E, CCL20, GMPR, IL6ST, RPS6KA3, WNT10B, HMOX1,
401045, DCAF5, RNF41, STPG4, ARF3, CAPZA1, ADGRF1, ALKBH8, RIT2, PLA1A, DIPK2A, CEBPA, DIAPH2, ADGRF3, CHIC2, FCRLB, IFI16, MIR422A, STRA6, AUTS2, SNORA73A, NUMA1, MEGF9, DCLK2, COTL1,
ACAD8, GRID2, CSF1, RAB7A, KCNN3, MPPE1, LINC02389, LRRC42, BARHL2, GPM6B, EMC3-AS1, HS6ST3, RTF1, KCTD18, NEIL2, QKI, CRTC3, PTP4A2, ARPC5, CNIH3, CDC123, IRS1, CNOT12, EFTUD2, TBC1D32,
PPRC1, ANK2, BEX3, CHTOP, MIR580, TRAK2, RPA3, FBXW12, HECTD2, CRPPA, KCNJ10, CARMIL1, FGF7, BAIAP2L1, ENC1, LVRN, TLN1, KDM1B, IQGAP2, FBXW11, OSBPL3, CFAP61, MTHFD1, PSD3, WFDC3,
GOLIM4, IPPK, TXLNG, DRAIC, SLC46A3, TFPI, 729879, HCCAT5, PFKP, HSD17B3, BLCAP, UBR5, MECR, XPO6, RGS4, PTGFR, MEPE, PUDP, EMC4, PCDHGB3, REXO2, FST, SNORD114-22, PEX1, SNORD88A,
CGB1, SLC35D1, KCNJ16, CEMIP2, NASP, KIFAP3, TRAJ27, LAG3, DUSP10, LGR4, KCTD12, CTNNA2, MYT1L, KRABD2, PCDHGB7, PPP1R13L, NLGN4X, TBPL1, GYG2, KRTAP1-1, ABCC9, MTARC1, TMPRSS15, LAMC1, ARNT2,
TPT1, SYS1-DBNDD2, PPBPP1, TFB1M, UBE2D2, NFE2L1, E2F3, CCDC40, GRHL3, NUMB, RRAS2, RAB11FIP2, GLO1, NPAS2, KRT31, FBXO31, C11orf96, WASF4P, CYP7B1, TMOD2, ATP5PB, KRT39, USP49, NPHP4, RRS1,
RANBP10, RABGAP1L, STRADB, MYO1H, HEPACAM, NBDY, MAPK1, SYNDIG1, ITPKA, RANBP3, DPH5, IMP3, MIR193B, KANK2, PES1, TNFAIP3, PURB, WLS, IFT52, CDCP1, RBPMS, CLRN3, IREB2, NSMCE3, CXCL5,
HIVEP2, MR1, DNER, RPL26L1, TMEM53, ATRAID, CRTAP, SAV1, TLR4, SERPINA5, FJX1, MTHFD2, DCST1, PPFIA4, ACAD11, NUP214, ABCA12, SMAD1, DAB1, TMPRSS7, NEXN-AS1, UFSP2, KCNJ2-AS1, PIGX, LTBP2,
TBC1D23, MISP, CLSTN1, BCAR3, SIPA1L1, ADGRG6, IGF2R, MME, ARHGAP5-AS1, TRAJ28, EXOC6B, ANXA10, UBIAD1, STXBP4, TRIM25, SMAD3, TNXB, SACS, CRTC1, TTTY11, WHAMMP2, PROC, ADRA1B, ACAT2, ANXA3,
RIPPLY1, DNMBP, SEMA7A, LZTFL1, YTHDF1, SLC2A9, NPFFR1, AKAP7, PTPN2, SMOX, STXBP3, PRKAA2, ROCK2, XIRP2, DPYSL2, SNORD76, PSMG1, LYN, LRP1B, PAM, EML4, ESR2, 79860, POC5, THEM5,
LINC00518, CORIN, KIAA1217, MAP3K9, SLC44A1, BCR, SNORA37, GLI2, RCC1, SLC1A5, ATP1B4, CCDC12, TOMM70, GRM5, CHRNA1, UBAP2, OR51T1, NCAM2, H2BC12, FCHSD2, PTPRO, RCAN2, C1orf105, DNAJB4, CDH1,
PITPNA, EHBP1, XBP1, GRIA3, BANK1, GTF2E1, PKDREJ, MTUS1, HHIP-AS1, IGFBP1, PTGR3, MOB1A, NBAT1, MGME1, SCD5, ANKRD35, CHD7, NCEH1, SNORD88B, PLPP1, GBE1

Chromatin Immunoprecipitation, PMID 15525603 (1):
- C1orf116 (chromosome 1 open reading frame 116)

Chromatin Immunoprecipitation, PMID 16007156 (1):
- CASP2 (caspase 2)

Chromatin Immunoprecipitation, PMID 16213525 (1):
PMEPA1

Chromatin Immunoprecipitation, PMID 16888681 (1):
MMP2

Chromatin Immunoprecipitation, PMID 17178875 (1):
PRKCD

Chromatin Immunoprecipitation, PMID 17653089 (1):
KLK3

Chromatin Immunoprecipitation, PMID 20372835 (1):
- SORD (sorbitol dehydrogenase)

Electrophoretic Mobility Shift Assay, PMID 10076995 (1):
CDKN1A

Electrophoretic Mobility Shift Assay, PMID 11223178 (1):
CRISP1

Electrophoretic Mobility Shift Assay, PMID 16304843 (1):
- SERPINB5 (serpin family B member 5)

Electrophoretic Mobility Shift Assay, PMID 17116727 (1):
- CYP3A5 (cytochrome P450 family 3 subfamily A member 5)

Electrophoretic Mobility Shift Assay, PMID 17363459 (1):
- IGF1 (insulin like growth factor 1)
